Organism: Homo sapiens
Source: miRTarBase
Content: experimentally tested microRNA to target interactions; genes are those of the organism named

Repressed targets with strong evidence (2):
- E2F3 (E2F transcription factor 3): Luciferase reporter assay, Western blotting, Microarray, qRT-PCR (site GGCGUAGUAUCUCCGGUCCAUUCCUUGGAUGCUA); PMID 34681596
- STIM1 (stromal interaction molecule 1): Immunofluorescence, Luciferase reporter assay, qRT-PCR, Western blot; PMID 27381477

microRNA: ebv-miR-BART1-3p
